Acute kidney injury
Organism: Homo sapiens
Source: DisGeNet, disease

Members (85):
A2M, AFM, AHSG, ALB, AMBP, AMN, ATP5F1B, AVP, B2M, BAX, BDKRB2, C3, CCR5, CD44, CLU, CP, CST3, CYP2C19, CYP2C9, CYP2D6, EDN1, EGFR, EPHX2, EPO, FSTL1, G6PD, GAS6, GC, GFER, GPNMB, GSK3B, GSTA1, GSTM2, GSTP1, HAVCR1, HBEGF, HBG2, HEXB, HMOX1, HP, HPX, HSPA1A, IFNA2, IGF1, IGFBP1, IL10, IL20, IL6, INS, KLK1
KNG1, LCN2, LRP2, MPO, MTHFR, NFE2L2, NFKB1, NOS2, NOS3, NPPA, NQO1, OCLN, ORM1, PLG, PPARG, RAPGEF3, SERPINA1, SIRT1, SLC11A1, SLC22A12, SLC22A24, SOD1, SPP1, TF, TFF3, TGFB1, TLR2, TLR4, TNF, TNFRSF12A, TP53, TTR, UGT1A1, UGT1A9, VEGFA